Relations of Homo sapiens ADP alpha-D-glucoside(2-) in Recon X, through Pathway Commons
These relations were computed from reaction records, so a cited paper may support only one of the underlying steps.

ADP alpha-D-glucoside(2-) is used to produce adenosine 5'-monophosphate [PMID 10567213, 10722730, 12717453]; alpha-D-glucose 1-phosphate(2-) [PMID 10567213, 10722730, 12717453].